One lipid class (a kind of alpha-N-glycoloylneuraminosyl-(2->8)-alpha-N-glycoloylneuraminosyl-(2->3)-beta-D-galactosyl-(1->3)-N-acetyl-beta-D-galactosaminyl-(1->4)-beta-D-galactosyl-(1->4)-beta-D-glucosyl-(11')-ceramide(2-)), from SwissLipids.
SMILES: O[C@H]1[C@H]([C@H](O[C@H]([C@@H]1O)O[C@@H]2[C@H](O[C@@H](OC[C@@H]([C@@H](CCCCCCCCCCCCCCCCC)O)NC(=O)*)[C@@H]([C@H]2O)O)CO)CO)O[C@H]3[C@@H]([C@H]([C@@H](O)[C@H](O3)CO)O[C@H]4[C@@H]([C@@H](O[C@]5(O[C@]([C@@H]([C@H](C5)O)NC(CO)=O)([C@@H]([C@H](O[C@]6(O[C@]([C@@H]([C@H](C6)O)NC(CO)=O)([C@@H]([C@@H](CO)O)O)[H])C(=O)[O-])CO)O)[H])C([O-])=O)[C@H]([C@H](O4)CO)O)O)NC(C)=O

The entry described above is Ganglioside GD1c(NeuGc/NeuGc)(d20:0).